Organism: Salmonella gallinarum (strain 287/91 / NCTC 13346)

Sub-pathway: 4-aminobutanal from putrescine (transaminase route)
Step 1 of 1: Putrescine aminotransferase, gene patA (SG3114), UniProt B5REH5, EC 2.6.1.82, 2.6.1.29
  an alkane-alpha,omega-diamine + 2-oxoglutarate => an omega-aminoaldehyde + L-glutamate [RHEA:18217]
  putrescine + 2-oxoglutarate => 1-pyrroline + L-glutamate + H2O [RHEA:12268]
  cadaverine + 2-oxoglutarate => 5-aminopentanal + L-glutamate [RHEA:61624]
  Cofactors: pyridoxal 5'-phosphate
  Evidence for the pathway: by sequence model

Pathway: putrescine degradation (amine and polyamine degradation) in Salmonella gallinarum (strain 287/91 / NCTC 13346).
